EC 1.1.1.236: tropinone reductase II (BRENDA) (part 1 of 2)
Reaction: pseudotropine + NADP+ = tropinone + NADPH + H+
Class: Oxidoreductases > Acting on the CH-OH group of donors > With NAD+ or NADP+ as acceptor
Synonyms: DnTR2, More, pseudotropine forming tropinone reductase, pseudotropine reductase II, pseudotropine-forming tropinone reductase, pseudotropinone forming tropinone reductase, TR-II, TR2, TRII, tropinone (psi-tropine-forming) reductase, tropinone reductase, tropinone reductase I, tropinone reductase II, tropinone reductase-II
KEGG pathways: Biosynthesis of secondary metabolites; Tropane, piperidine and pyridine alkaloid biosynthesis
MetaCyc pathways: calystegine biosynthesis; superpathway of hyoscyamine (atropine) and scopolamine biosynthesis; tropane alkaloids biosynthesis

Protein:
- Arabidopsis sp., Datura stramonium, Hyoscyamus niger, Atropa belladonna, Datura inoxia, Physalis peruviana, Alkekengi officinarum, Calystegia sepium, Hyoscyamus bohemicus, Hyoscyamus canariensis, Hyoscyamus muticus, Hyoscyamus pusillus, no activity in Brassica campestris, no activity in Browallia americana, Physalis edulis, Physalis philadelphica, Physochlaina orientalis, Solanum tuberosum, Solanum dulcamara, Hyoscyamus senecionis, Hyoscyamus muticus Cairo [Nakajima 1999a, Boswell 1999, Draeger 1988, Couladis 1991, Draeger 1992, Hashimoto 1992, Portsteffen 1992, Nakajima 1993, Portsteffen 1994, Nakajima 1998, Nakajima 1999b, Keiner 2002, Draeger 2006, Kaiser 2006, Freydank 2008, Dehghan 2013, Dehghan 2017]
- D15/5; Datura stramonium, Datura stramonium cv. D15/5 [Boswell 1999]
- cv. Desiree; Solanum tuberosum [Kuester 2017]
- potato, cvs. Liu and Desiree; Solanum tuberosum [Keiner 2002]
- tobacco; no activity in Nicotiana tabacum [Portsteffen 1992, Nakajima 1993, Nakajima 1999b]
- var. bipinnatisectus; Hyoscyamus senecionis [Dehghan 2017]
- x aurea hybrid; Brugmansia x candida [Boswell 1999]
- B2L2W9; Anisodus acutangulus [Kai 2009]
- TR (A7DY56); Cochlearia officinalis [Brock 2008]
- TR2 (P50163); Datura stramonium [Yamashita 1999, Yamashita 2003, Richter 2005]
- TRII (H9BQR9); Dendrobium nobile [Cheng 2013]

Natural substrates and products:
- the bifunctional enzyme of Cochlearia officinalis is not stereospecific, in contrast to the Solanaceae species, and catalyzes both tropinone reductase reactions, a tyrosine residue in the active site of Cochlearia officinalis TR is responsible for binding and orientation of tropinone, overview; Cochlearia officinalis [Brock 2008]
- tropinone feeding experiments; Solanum tuberosum [Kuester 2017]
- pseudotropine + NADP+ <=> tropinone + NADPH + H+; Przewalskia tangutica [Wu 2019]
- tropinone + NADPH + H+ -> pseudotropine + NADP+; Datura stramonium, Hyoscyamus niger, Brugmansia x candida, Datura inoxia, Atropa belladonna, Physalis peruviana, Hyoscyamus muticus, Hyoscyamus pusillus, Hyoscyamus canariensis, Hyoscyamus bohemicus, Physochlaina orientalis, Physalis philadelphica, Physalis edulis, Calystegia sepium, Alkekengi officinarum, Solanum tuberosum [Nakajima 1999a, Boswell 1999, Draeger 1988, Couladis 1991, Draeger 1992, Hashimoto 1992, Portsteffen 1992, Nakajima 1993, Portsteffen 1994, Nakajima 1998, Nakajima 1999b, Yamashita 1999, Keiner 2002]
- tropinone + NADPH + H+ -> pseudotropine + NADP+ (reaction of tropinone reductase II, EC 1.1.1.236, tropane alkaloid biosynthesis, overview; product: leading to formation of calystegines); Cochlearia officinalis [Brock 2008]
- tropinone + NADPH + H+ -> pseudotropine + NADP+ (the enzyme is involved in tropane alkaloid biosynthesis, overview; product: leading to formation of calystegines); Solanum dulcamara [Freydank 2008]
- tropinone + NADPH + H+ -> tropine + NADP+ (tropinone reductase I); Hyoscyamus muticus, Hyoscyamus senecionis [Dehghan 2013]
- tropinone + NADPH + H+ <=> pseudotropine + NADP+ (Solanum tuberosum tropinone reductase II reduces tropinone in vivo); Solanum tuberosum [Kuester 2017]
- tropinone + NADPH + H+ <=> pseudotropine + NADP+ (reverse reaction very inefficient, about 1.3% of the forward activity); Hyoscyamus niger [Portsteffen 1992]
- tropinone + NADPH + H+ => pseudotropine + NADP+ (pseudotropine oxidation never observed); Datura stramonium [Portsteffen 1994]
- tropinone + NADPH + H+; comment, then products: direction of biosynthesis pseudotropine + NADP+; Przewalskia tangutica [Wu 2019]

Substrates and products:
- no activity with quinuclidione and 8-thiabicyclo[3.2.1]octan-2-one; Solanum dulcamara [Freydank 2008]
- the enzyme shows broad substrate specificity, several synthetic ketones are accepted as substrates, with higher affinity and faster enzymatic turnover than observed for tropinone, overview; Cochlearia officinalis [Brock 2008]
- 2-methyl-cyclohexanone + NADPH -> 2-methylcyclohexanol + NADP+; Hyoscyamus niger [Portsteffen 1992]
- 3-methyl-cyclohexanone + NADPH -> 3-methylcyclohexanol + NADP+; Hyoscyamus niger [Portsteffen 1992]
- 3-methyl-cyclohexanone + NADPH -> ? + NADP+; Hyoscyamus niger [Draeger 2006]
- 3-quinuclidinone + NADPH + H+ <=> 1-azabicyclo[2.2.2]octan-3-ol + NADP+ (wild-type and mutant Y201V enzymes); Dendrobium nobile [Cheng 2013]
- 4-ethyl-cyclohexanone + NADPH -> 4-ethylcyclohexanol + NADP+; Datura stramonium, Hyoscyamus niger [Portsteffen 1992, Portsteffen 1994]
- 4-ethyl-cyclohexanone + NADPH -> ? + NADP+; Hyoscyamus niger [Draeger 2006]
- 4-methyl-cyclohexanone + NADPH -> 4-methylcyclohexanol + NADP+; Datura stramonium, Hyoscyamus niger [Draeger 1988, Portsteffen 1992, Portsteffen 1994]
- 4-methyl-cyclohexanone + NADPH -> ? + NADP+; Datura stramonium, Hyoscyamus niger [Draeger 2006]
- 4-methylcyclohexanone + NADPH + H+ <=> 4-methylcyclohexanol + NADP+ (wild-type and mutant Y201V enzymes); Dendrobium nobile [Cheng 2013]
- 4-piperidone + NADPH -> piperidine-4-ol + NADP+; Hyoscyamus niger [Draeger 1988, Portsteffen 1992]
- 4-tetrahydro-thiopyranone + NADP+ -> ?; Datura stramonium [Draeger 2006]
- 4-tetrahydro-thiopyranone + NADPH -> ? + NADP+; Atropa belladonna [Draeger 2006]
- 6-hydroxytropinone + NADPH -> ? + NADP+; Datura stramonium, Hyoscyamus niger [Draeger 1988, Portsteffen 1992, Portsteffen 1994]
- N-(2-fluoroethyl)nortropinone + NADPH -> ? + NADP+; Datura stramonium [Boswell 1999]
- N-ethylnortropinone + NADPH -> ? + NADP+; Datura stramonium [Boswell 1999]
- N-iso-propylnortropinone + NADPH -> ? + NADP+; Datura stramonium [Boswell 1999]
- N-methyl-4-piperidinone + NADPH -> ? + NADP+; Datura stramonium, Atropa belladonna, Hyoscyamus niger [Draeger 2006]
- N-methyl-4-piperidone + NADPH -> N-methylpiperidin-4-ol + NADP+; Datura stramonium, Hyoscyamus niger [Boswell 1999, Draeger 1988, Couladis 1991, Portsteffen 1992, Portsteffen 1994]
- N-methyl-4-piperidone + NADPH -> N-methylpiperidin-4-ol + NADP+ (more efficient substrate, 230% of activity with tropinone); Hyoscyamus niger [Draeger 1988, Couladis 1991]
- N-methyltropinone + NADPH => N-methyl-3-beta-tropine + NADP+; Datura inoxia [Couladis 1991]
- N-propyl-4-piperidinone + NADPH -> ? + NADP+; Hyoscyamus niger [Draeger 2006]
- N-propyl-4-piperidone + NADPH -> N-propylpiperidin-4-ol + NADP+; Datura stramonium, Hyoscyamus niger [Draeger 1988, Couladis 1991, Portsteffen 1992, Portsteffen 1994]
- N-propyl-4-piperidone + NADPH -> N-propylpiperidin-4-ol + NADP+ (more efficient substrate, 300% of activity with tropinone); Hyoscyamus niger [Draeger 1988, Couladis 1991]
- nortropinone + NADPH -> ? + NADP+; Hyoscyamus niger, Solanum tuberosum [Draeger 1988, Keiner 2002]
- pseudotropine + NADP+ <=> tropinone + NADPH + H+; Przewalskia tangutica [Wu 2019]
- psi-tropine + NADP+ <=> tropinone + NADPH; Datura stramonium [Yamashita 1999]
- tetrahydrothiopyran-4-one + NADPH -> tetrahydrothiopyran-4-ol + NADP+; Datura stramonium, Hyoscyamus niger [Draeger 1988, Portsteffen 1992, Portsteffen 1994]
- tropine + NADP+ <=> tropinone + NADPH; Datura stramonium [Couladis 1991]
- tropinone + NADPH + H+ -> pseudotropine + NADP+; Hyoscyamus niger, Solanum tuberosum, Przewalskia tangutica [Portsteffen 1992, Kaiser 2006, Wu 2019]
- tropinone + NADPH + H+ -> pseudotropine + NADP+ (active site structure and catalytic triad, the recombinant His-tagged enzyme shows 4fold higher activity compared to the wild-type enzyme, overview); Solanum dulcamara [Freydank 2008]
- tropinone + NADPH + H+ -> pseudotropine + NADP+ (one of the substrates, tropinone, is rotated relative to the en product so as to make the spatial organization in the active site favorable for the reaction to proceed); Datura stramonium [Yamashita 2003]
- tropinone + NADPH + H+ -> pseudotropine + NADP+ (reaction of tropinone reductase II, EC 1.1.1.236); Cochlearia officinalis [Brock 2008]
- tropinone + NADPH + H+ <=> pseudotropine + NADP+; Solanum tuberosum [Kuester 2017]
- tropinone + NADPH + H+ <=> pseudotropine + NADP+ (recombinant enzyme mutant Y201V, no activity by wild-type TR2 enzyme); Dendrobium nobile [Cheng 2013]
- tropinone + NADPH + H+ <=> tropine + NADP+ (product: only tropine formed by the reduction of tropinone, no evidence for the formation of psi-tropine); Datura stramonium [Couladis 1991]
- tropinone + NADPH + H+ => pseudotropine + NADP+; Datura stramonium, Solanum tuberosum, Atropa belladonna, Hyoscyamus niger [Couladis 1991, Keiner 2002, Draeger 2006]
- tropinone + NADPH + H+ => pseudotropine + NADP+ (enzymes fails to catalyze the oxidation of tropine to tropinone in presence of NADP+); Datura inoxia [Couladis 1991]
- tropinone + NADPH + H+ direction of biosynthesis; products: pseudotropine + NADP+; Przewalskia tangutica [Wu 2019]
- tropinone + NADPH + H+ stereospecific reduction of the 3-carbonyl group of tropinone to hydroxyl group (pseudotropine) with distinct stereospecific configuration, product identification by GC-MS analysis; products: pseudotropine + NADP+; Przewalskia tangutica [Wu 2019]

Cofactors:
- the enzyme contains the conserved NAD(P)H binding motif (Gly-X3-Gly-X-Gly); Dendrobium nobile [Cheng 2013]
- NADH; Datura stramonium [Draeger 1988]
- NADH (70-80% reduction in psi tropine forming reductase activity when NADH is substituted for NADPH); Datura inoxia [Couladis 1991]
- NADH (less effective by a factor of 3.7 than NADPH); Datura stramonium [Couladis 1991]
- NADH (preference for NADPH, velocity 5.4% of the velocity found with NADPH); Hyoscyamus niger [Draeger 1988, Couladis 1991]
- NADP+; Datura stramonium, Dendrobium nobile, Solanum tuberosum, Przewalskia tangutica [Richter 2005, Cheng 2013, Kuester 2017, Wu 2019]
- NADP+ (oxidation does not occur when NAD+ is substituted for NADP+); Datura stramonium [Couladis 1991]
- NADPH; Datura stramonium, Hyoscyamus niger, Solanum tuberosum, Atropa belladonna, Hyoscyamus muticus, Hyoscyamus senecionis, Dendrobium nobile [Draeger 1988, Couladis 1991, Portsteffen 1992, Portsteffen 1994, Keiner 2002, Yamashita 2003, Richter 2005, Draeger 2006, Kaiser 2006, Dehghan 2013, Cheng 2013, Kuester 2017]
- NADPH (activity exclusively with NADPH, not active with NADH); Datura stramonium [Portsteffen 1992]
- NADPH (binding site sequence, overview); Solanum dulcamara [Freydank 2008]
- NADPH the enzyme has a NADPH-binding site with a typical sequence characterized by the GXXXGXG motif; Przewalskia tangutica [Wu 2019]

Activators (+):
- methyl jasmonate can enhance expression of TRII, with strong effect for TRII. TRII transcript is strongly induced, reaching the highest level after 24 h of the treatment in root and stem. TRII transcription level is highest in leaf after 12h treatment; Anisodus acutangulus [Kai 2009]

Inhibitors (-):
- methyl jasmonate (inhibits expression of TRII in hairy roots); Anisodus acutangulus [Kai 2009]
- p-chloromercuribenzoic acid; Hyoscyamus niger [Portsteffen 1992]

KM:
- the recombinant His-tagged enzyme shows an increased substrate affinity compared to the wild-type enzyme; Solanum dulcamara [Freydank 2008]
- 0.00172 mM for NADPH (mutant S148A); Datura stramonium [Nakajima 1999a]
- 0.002 mM for NADPH; Solanum tuberosum [Draeger 2006]
- 0.0021 mM for NADPH; Atropa belladonna [Draeger 2006]
- 0.00377 mM for NADPH (mutant Y100H/S148A/E156V/L210I/L213F); Datura stramonium [Nakajima 1999a]
- 0.00405 mM for NADPH (mutant Y100H/S148A); Datura stramonium [Nakajima 1999a]
- 0.00417 mM for NADPH (mutant L210I/L213F); Datura stramonium [Nakajima 1999a]
- 0.0061 mM for NADPH; Hyoscyamus niger [Portsteffen 1992, Draeger 2006]
- 0.0076 mM for NADH; Hyoscyamus niger [Portsteffen 1992]
- 0.00817 mM for NADPH (mutant S148A/E156V); Datura stramonium [Nakajima 1999a]
- 0.0112 mM for NADPH (mutant Y100H); Datura stramonium [Nakajima 1999a]
- 0.0124 mM for NADPH (mutantY100H/S148A/E156V); Datura stramonium [Nakajima 1999a]
- 0.016 mM for NADPH; Datura stramonium [Portsteffen 1994]
- 0.016 mM for NADPH (at pH 5.95); Datura stramonium [Draeger 2006]
- 0.017 mM for NADPH; Datura stramonium [Portsteffen 1992]
- 0.0171 mM for NADPH (pH 7.5, 15°C); Datura stramonium [Yamashita 2003]
- 0.0187 mM for NADPH (wild-type); Datura stramonium [Nakajima 1999a]
- 0.0201 mM for NADPH (mutant E156V); Datura stramonium [Nakajima 1999a]
- 0.0211 mM for NADPH; Hyoscyamus niger [Draeger 1988, Portsteffen 1992]
- 0.023 mM for NADPH; Datura stramonium [Portsteffen 1992]
- 0.025 mM for Nortropinone; Solanum tuberosum [Keiner 2002]
- 0.0255 mM for NADPH (mutant E156V/Y100H); Datura stramonium [Nakajima 1999a]
- 0.033 mM for tropinone (at pH 5.95); Datura stramonium [Draeger 2006]
- 0.033 mM for tropinone (at pH 6.4); Solanum tuberosum [Draeger 2006]
- 0.033 mM for tropinone (pH 6.4); Solanum tuberosum [Keiner 2002]
- 0.034 mM for tropinone; Hyoscyamus niger [Portsteffen 1992]
- 0.034 mM for tropinone (at pH 5.9); Hyoscyamus niger [Draeger 2006]
- 0.0351 mM for tropinone; Hyoscyamus niger [Draeger 1988, Portsteffen 1992]
- 0.0448 mM for tropinone (mutant L210I/L213F); Datura stramonium [Nakajima 1999a]
- 0.0476 mM for tropinone (wild-type); Datura stramonium [Nakajima 1999a]
- 0.052 mM for tropinone (pH 7.6); Solanum tuberosum [Keiner 2002]
- 0.057 mM for N-Methyl-4-piperidone; Hyoscyamus niger [Draeger 1988]
- 0.06 mM for tropinone (pH 7.5); Datura stramonium [Portsteffen 1994]
- 0.063 mM for tropinone (pH 7.9); Datura stramonium [Portsteffen 1994]
- 0.07 mM for tropinone (pH 6.7); Datura stramonium [Portsteffen 1994]
- 0.09 mM for tropinone (at pH 6.25); Atropa belladonna [Draeger 2006]
- 0.0949 mM for tropinone (pH 7.5, 15°C); Datura stramonium [Yamashita 2003]
- 0.098 mM for tropinone; Datura stramonium [Draeger 1992]
- 0.1 mM for tropinone (pH 7.0); Datura stramonium [Portsteffen 1994]
- 0.11 mM for tropinone; Datura stramonium [Boswell 1999]
- 0.11 mM for tropinone (pH 6.4); Datura stramonium [Portsteffen 1994]
- 0.111 mM for tropinone (pH 5.0); Solanum tuberosum [Keiner 2002]
- 0.16 mM for tropinone; Brugmansia x candida [Boswell 1999]
- 0.22 mM for tropinone; Datura stramonium [Portsteffen 1992]
- 0.25 mM for N-ethylnortropinone; Datura stramonium [Boswell 1999]
- 0.251 mM for NADP+; Hyoscyamus niger [Portsteffen 1992]
- 0.265 mM for N-propyl-4-piperidinone; Hyoscyamus niger [Draeger 2006]
- 0.265 mM for N-propylyl-4-piperidone; Hyoscyamus niger [Portsteffen 1992]
- 0.299 mM for N-propylyl-4-piperidone; Hyoscyamus niger [Draeger 1988]
- 0.31 mM for tropinone (mutant S148A); Datura stramonium [Nakajima 1999a]
- 0.33 mM for tropinone (pH 5.95); Datura stramonium [Portsteffen 1994]
- 0.38 mM for 4-tetrahydro-thiopyranone; Atropa belladonna [Draeger 2006]
- 0.534 mM for 4-ethyl-cyclohexanone; Hyoscyamus niger [Draeger 2006]
- 0.534 mM for 4-ethylcyclohexanone; Hyoscyamus niger [Portsteffen 1992]
- 0.65 mM for N-methyl-4-piperidinone; Atropa belladonna [Draeger 2006]
- 0.67 mM for N-(2-fluoroethyl)nortropinone; Datura stramonium [Boswell 1999]
- 0.77 mM for N-methyl-4-piperidinone; Hyoscyamus niger [Draeger 2006]
- 0.77 mM for N-Methyl-4-piperidone; Hyoscyamus niger [Portsteffen 1992]
- 0.83 mM for tropinone; Datura stramonium [Portsteffen 1992]
- 1.25 mM for tropinone (pH 5.4); Datura stramonium [Portsteffen 1994]
- 1.4 mM for N-methylpiperid-4-one; Datura stramonium [Boswell 1999]
- 19.6 mM for tropinone (mutant Y100H/S148A); Datura stramonium [Nakajima 1999a]
- 2 mM for 4-tetrahydro-thiopyranone; Datura stramonium [Draeger 2006]
- 2.03 mM for 4-methyl-cyclohexanone; Hyoscyamus niger [Draeger 2006]
- 2.03 mM for 4-methylcyclohexanone; Hyoscyamus niger [Portsteffen 1992]
- 2.8 mM for 4-methyl-cyclohexanone; Datura stramonium [Draeger 2006]
- 2.8 mM for 4-methylcyclohexanone; Datura stramonium [Boswell 1999]
- 20 mM for N-methyl-4-piperidinone; Datura stramonium [Draeger 2006]
- 21.6 mM for 4-Piperidone; Hyoscyamus niger [Portsteffen 1992]
- 28.7 mM for tropinone (mutant E156V); Datura stramonium [Nakajima 1999a]
- 38.1 mM for tropinone (mutant Y100H/S148A/E156V); Datura stramonium [Nakajima 1999a]
- 4.56 mM for tropinone (mutant Y100H); Datura stramonium [Nakajima 1999a]
- 52.5 mM for tropinone (mutant E156V/Y100H); Datura stramonium [Nakajima 1999a]
- 6.56 mM for tropinone (mutant S148A/E156V); Datura stramonium [Nakajima 1999a]
- 7.58 mM for 3-methyl-cyclohexanone; Hyoscyamus niger [Draeger 2006]
- 7.58 mM for 3-methylcyclohexanone; Hyoscyamus niger [Portsteffen 1992]

kcat:
- 2.73 s-1 for tropinone (at pH 7.0); Datura stramonium [Draeger 2006]
- 71.4 s-1 for NADPH (pH 7.5, 15°C); Datura stramonium [Yamashita 2003]
- 71.4 s-1 for tropinone (pH 7.5, 15°C); Datura stramonium [Yamashita 2003]

Specific activity:
- quinuclidinone and 8-thiabicylo[3.2.1]octan-3-one are no substrates of TRII; Solanum tuberosum, Datura stramonium, Atropa belladonna, Hyoscyamus niger [Draeger 2006]
- 0.0145 µmol/min/mg; Datura inoxia [Couladis 1991]
- 1.05 µmol/min/mg; Hyoscyamus niger [Draeger 1988]
- 7.79 µmol/min/mg; Datura stramonium [Portsteffen 1992]
- 8.16 µmol/min/mg; Datura stramonium [Portsteffen 1994]

Function:
- three-dimensional structure modeling of DnTR2, catalytic triad Ser-Asn-Lys, role of Tyr201 in substrate binding, structure comparisons, overview; Dendrobium nobile [Cheng 2013]
- evolution (DnTR2 amino acid sequence contains a conserved Rossmann folding structure, which includes a conserved NAD(P)H binding motif (Gly-X3-Gly-X-Gly) and catalytic residues Ser-Asn-Lys, suggesting that DnTR2 is a member of the SDR superfamily); Dendrobium nobile [Cheng 2013]
- evolution both PtTRI and PtTRII have a conserved NADPH-binding site with a typical sequence characterized by the GXXXGXG motif. There are also two conserved domains in the amino acid sequence: the NNAG domain that is unique to the short-chain dehydrogenase family and the S-Y-K structure which is unique to TRs; Przewalskia tangutica [Wu 2019]
- malfunction (DnTR2 residue Tyr201 is located at the opposite side of Arg110 in the inner substrate binding surface. These structural characters suggest that the disabled tropinone reduction activity of DnTR2 may be caused by the replacement of an uncharged amino acid at position 201); Dendrobium nobile [Cheng 2013]
- malfunction (effects of overexpression of putrescine N-methyltransferase (EC 2.1.1.53, Pmt) and hyoscyamine 6beta-hydroxylase (EC 1.14.11.11, H6h) in Hyoscyamus senecionis plants on TRI and TRII enzyme expression rates, plant growth rates, and alkaloids content, overview); Hyoscyamus muticus, Hyoscyamus senecionis [Dehghan 2017]
- metabolism (tropinone reductase I is involved in the scopolamine biosynthetic pathway, overview. Hyoscyamine is the main tropane alkaloid of the leaf and root of Hyoscyamus muticus. Higher amounts of littorine as an intermediate compound in the pathway, and 3'-hydroxylittorine are accumulated in roots than in other organs); Hyoscyamus muticus [Dehghan 2013]
- metabolism (tropinone reductase I is involved in the scopolamine biosynthetic pathway, overview. Scopolamine is the main tropane alkaloid compound in Hyoscyamus senecionis leaves. Higher amounts of littorine as an intermediate compound in the pathway, and 3'-hydroxylittorine are accumulated in roots than in other organs); Hyoscyamus senecionis [Dehghan 2013]
- metabolism two tropinone reductases (TRs) with a similar amino acid sequence constitute a branching point in TA metabolism. Both catalyze the stereospecific reduction of the 3-carbonyl group of tropinone to hydroxyl groups (tropine) with different stereospecific configurations. Tropinone reductase I (TRI, EC 1.1.1.206) reduces the ketone to the alcohol in the tropine ring to give products such as hyoscyamine and scopolamine, whereas pseudotropine reductase II (TRII) reduces tropinone to pseudotropine to give products of opposite configuration, such as the ones participating in the biosynthesis of nortropane alkaloids including calystegines. TRI and TRII compete for the same substrate tropinone. TRI plays an important role in tropane alkaloids biosynthesis; Przewalskia tangutica [Wu 2019]
- physiological function (pseudotropine forming tropinone reductase (TRII) catalyzes a tropinone reduction competing with TRI, EC 1.1.1.206. StTRII is the main enzyme catalyzing the synthesis of pseudotropine from tropinone. StTRII plays a role in calystegine formation in potato sprouts); Solanum tuberosum [Kuester 2017]

Expression:
- up-regulated (the enzyme expression is induced in leaves, stems, and rootsby methyljasmonate (highest in leaves, peaks after 24 h), and salicylate (peaks after 8 h), as well as by NO (peaks after 16 h)); Dendrobium nobile [Cheng 2013]

Source tissue:
- TR2 shows constitutive expression in all tissues; Dendrobium nobile [Cheng 2013]
- cell culture (root culture); Datura stramonium [Richter 2005]
- dormant eye; Solanum tuberosum [Keiner 2002]
- endodermis; Hyoscyamus niger [Nakajima 1999b]
- flower; Atropa belladonna, Solanum tuberosum [Portsteffen 1992, Keiner 2002]
- fruit; Solanum tuberosum [Keiner 2002]
- hairy root; Hyoscyamus muticus, Hyoscyamus senecionis [Dehghan 2017]
- leaf; Atropa belladonna, Solanum tuberosum, Dendrobium nobile, Przewalskia tangutica, Hyoscyamus muticus, Hyoscyamus senecionis [Portsteffen 1992, Keiner 2002, Cheng 2013, Wu 2019, Dehghan 2017]
- leaf (hyoscyamine is the main tropane alkaloid of the leaf and root of Hyoscyamus muticus); Hyoscyamus muticus [Dehghan 2013]
- leaf (scopolamine is the main tropane alkaloid compound in Hyoscyamus senecionis leaves); Hyoscyamus senecionis [Dehghan 2013]
- leaf (transcript level of TRII is high); Anisodus acutangulus [Kai 2009]
- leaf low expression level; Przewalskia tangutica [Wu 2019]
- phloem; Solanum tuberosum [Kaiser 2006]
- pith; Solanum tuberosum [Keiner 2002]
- PtTRII is expressed in the roots and stems at higher levels than in the leaves, tissue profiling analysis of PtTRII; Przewalskia tangutica [Wu 2019]
- root; Datura stramonium, Hyoscyamus niger, Brugmansia x candida, Datura inoxia, Atropa belladonna, Physalis philadelphica, Physalis edulis, Calystegia sepium, Alkekengi officinarum, Solanum tuberosum, Dendrobium nobile, Przewalskia tangutica [Boswell 1999, Draeger 1988, Couladis 1991, Draeger 1992, Portsteffen 1992, Nakajima 1993, Portsteffen 1994, Nakajima 1999b, Keiner 2002, Richter 2005, Draeger 2006, Kaiser 2006, Cheng 2013, Wu 2019]
- root (hairy roots); Datura stramonium [Portsteffen 1992, Portsteffen 1994]
- root (hyoscyamine is the main tropane alkaloid of the leaf and root of Hyoscyamus muticus); Hyoscyamus muticus [Dehghan 2013]
- root (mostly localized to the endodermis, less abundant in the pericycle and cortex); Hyoscyamus niger [Keiner 2002]
- root (transcript level of TRII is high); Anisodus acutangulus [Kai 2009]
- root high expression level; Przewalskia tangutica [Wu 2019]
- sprout; Solanum tuberosum [Keiner 2002]
- stem; Datura stramonium, Atropa belladonna, Solanum tuberosum, Dendrobium nobile, Przewalskia tangutica [Portsteffen 1992, Keiner 2002, Cheng 2013, Wu 2019]
- stem (transcript level of TRII is high); Anisodus acutangulus [Kai 2009]
- stem about half of the expression in root; Przewalskia tangutica [Wu 2019]
- stolon; Solanum tuberosum [Keiner 2002, Kaiser 2006]
- tuber; Solanum tuberosum [Keiner 2002, Kaiser 2006]

Variants:
- enzyme suppression in potato plants by RNA interference (RNAi) and enzyme overexpression. The overexpression and gene knockdown of StTRII alters tropinone reduction in vivo, and has great influence on calystegine accumulation, in contrast to genetic manipulation of isozyme St-TRI, EC 1.1.1.206, phenotypes, calystegine analysis, overview. A strong reduction of calystegines appears in the StTRII RNAi lines; Solanum tuberosum [Kuester 2017]
- Y201V (site-directed mutagenesis, the mutant enzyme shows restored activity with tropinone, while the wild-type is inactive with tropinone. The mutant enzymes also remain to have the ability to reduce the 3-quinuclidinone and 4-methylcyclohexanone, although the Vmax of DnTR2-Y201V toward 4-methylcyclohexanone and 3-quinuclidinone are significantly lower (23 and 3fold decrease, respectively) than that of wild-type DnTR2 protein); Dendrobium nobile [Cheng 2013]

Subunits:
- structure modelling and sequence comparison, overview; Cochlearia officinalis [Brock 2008]
- structure modelling, overview; Solanum dulcamara [Freydank 2008]
- three-dimensional structure modeling of DnTR2, structure comparisons, overview; Dendrobium nobile [Cheng 2013]
- x * 29000, recombinant His-tagged enzyme, SDS-PAGE; Solanum dulcamara [Freydank 2008]
- x * 29420, sequence calculation; Dendrobium nobile [Cheng 2013]
- dimer; Datura stramonium, Hyoscyamus niger [Nakajima 1999a, Draeger 1988, Nakajima 1998]
- dimer (2 * 39000, SDS-PAGE); Hyoscyamus niger [Draeger 1988]
- tetramer; Hyoscyamus niger [Nakajima 1999a]
- tetramer (4 * 29000, SDS-PAGE); Hyoscyamus niger [Portsteffen 1992]
- trimer; Datura stramonium, Atropa belladonna [Portsteffen 1992, Nakajima 1999b]
- trimer (3 * 27500); Atropa belladonna [Portsteffen 1994]
- trimer (3 * 27700, SDS-PAGE); Datura stramonium [Portsteffen 1994]
- trimer (3 * 29000); Datura stramonium [Portsteffen 1994]
- trimer (3 * 29000, SDS-PAGE); Hyoscyamus niger [Portsteffen 1992, Nakajima 1999b]
- x * 29100, calculated from sequence and SDS-PAGE; Przewalskia tangutica [Wu 2019]
- x * 29100, recombinant enzyme, SDS-PAGE; Przewalskia tangutica [Wu 2019]

References:
[Nakajima 1999a] Nakajima, K.; Kato, H.; Oda, J.; Yamada, Y.; Hashimoto, T. Site-directed mutagenesis of putative substrate-binding residues reveals a mechanism controlling the different stereospecificities of two tropinone reductases (1999), J. Biol. Chem., 274, 16563-16568.
[Boswell 1999] Boswell, H.D.; Drไger, B.; McLauchlan W.R.; Portsteffen, A.; Robins D.J.; Robins R.J.; Walton, N.J. Specificities of the enzymes of N-alkyltropane biosynthesis in Brugmansia and Datura (1999), Phytochemistry, 52, 871-878.
[Draeger 1988] Draeger, B.; Hashimoto, T.; Yamada, Y. Purification and characterization of pseudotropine forming tropinone reductase from Hyoscyamus niger root cultures (1988), Agric. Biol. Chem., 52, 2663-2667.
[Couladis 1991] Couladis, M.M.; Brent Friesen, J.; Landgrebe, M.E.; Leete, E. Enzymes catalysing the reduction of tropinone to tropine and psi-tropine isolated from the roots of Datura innoxia (1991), Phytochemistry, 30, 801-805.
[Draeger 1992] Draeger, B.; Portsteffen, A.; Schaal, A.; McCabe, P.H.; Peerless, A.C.J.; Robins, R.J. Levels of tropinone reductase activities influence the spectrum of tropane esters found in transformed root cultures of Daura stramonium L. (1992), Planta, 188, 581-586.
[Hashimoto 1992] Hashimoto, T.; Nakajima, K.; Ongena, G.; Yamada, Y. Two tropinone reductases with distinct stereospecificities from cultured roots of Hyoscyamus niger (1992), Plant Physiol., 100, 836-845.
[Portsteffen 1992] Portsteffen, A.; Draeger, B.; Nahrstedt, A. Two tropinone reducing enzymes from Datura stramonium transformed root cultures (1992), Phytochemistry, 31, 1135-1138.
[Nakajima 1993] Nakajima, K.; Hashimoto, T.; Yamada, Y. Two tropinone reductases with different stereospecificities are short-chain dehydrogenases evolved from a common ancestor (1993), Proc. Natl. Acad. Sci. USA, 90, 9591-9595.
[Portsteffen 1994] Portsteffen, A.; Draeger, B.; Nahrstedt, A. The reduction of tropinone in Datura stramonium root cultures by two specific reductases (1994), Phytochemistry, 37, 391-400.
[Nakajima 1998] Nakajima, K.; Yamashita, A.; Akama, H.; Nakatsu, T.; Kato, H.; Hashimoto, T.; Oda, J.; Yamada, Y. Crystal structures of two tropinone reductases: Different reaction stereospecificities in the same protein fold (1998), Proc. Natl. Acad. Sci. USA, 95, 4876-4881.
[Nakajima 1999b] Nakajima, K.; Hashimoto, T. Two tropinone reductases, that catalyze opposite stereospecific reductions in tropane alkaloid biosynthesis, are localized in plant root with different cell-specific patterns (1999), Plant Cell Physiol., 40, 1099-1107.
[Yamashita 1999] Yamashita, A.; Kato, H.; Wakatsuki, S.; Tomizaki, T.; Nakatsu, T.; Nakajima, K.; Hashimoto, T.; Yamada, Y.; Oda, J. Structure of tropinone reductase-II complexed with NADP+ and pseudotropine at 1.9 A resolution: implication for stereospecific substrate binding and catalysis (1999), Biochemistry, 38, 7630-7637.
[Keiner 2002] Keiner, R.; Kaiser, H.; Nakajima, K.; Hashimoto, T.; Draeger, B. Molecular cloning, expression and characterization of tropinone reductase II, an enzyme of the SDR family in Solanum tuberosum (L.) (2002), Plant Mol. Biol., 48, 299-308.
[Yamashita 2003] Yamashita, A.; Endo, M.; Higashi, T.; Nakatsu, T.; Yamada, Y.; Oda, J.; Kato, H. Capturing enzyme structure prior to reaction initiation: tropinone reductase-II-substrate complexes (2003), Biochemistry, 42, 5566-5573.
[Richter 2005] Richter, U.; Rothe, G.; Fabian, A.K.; Rahfeld, B.; Drager, B. Overexpression of tropinone reductases alters alkaloid composition in Atropa belladonna root cultures (2005), J. Exp. Bot., 56, 645-652.
[Draeger 2006] Draeger, B. Tropinone reductases, enzymes at the branch point of tropane alkaloid metabolism (2006), Phytochemistry, 67, 327-337.
[Kaiser 2006] Kaiser, H.; Richter, U.; Keiner, R.; Brabant, A.; Hause, B.; Draeger, B. Immunolocalisation of two tropinone reductases in potato (Solanum tuberosum L.) root, stolon, and tuber sprouts (2006), Planta, 225, 127-137.
[Brock 2008] Brock, A.; Brandt, W.; Draeger, B. The functional divergence of short-chain dehydrogenases involved in tropinone reduction (2008), Plant J., 54, 388-401.
[Freydank 2008] Freydank, A.C.; Brandt, W.; Draeger, B. Protein structure modeling indicates hexahistidine-tag interference with enzyme activity (2008), Proteins, 72, 173-183.
[Kai 2009] Kai, G.; Li, L.; Jiang, Y.; Yan, X.; Zhang, Y.; Lu, X.; Liao, P.; Chen, J. Molecular cloning, characterization of two tropinone reductases in Anisodus acutangulus and enhancement of tropane alkaloids production in AaTRI-transformed hairy roots (2009), Biotechnol. Appl. Biochem., 54, :177-186.
[Dehghan 2013] Dehghan, E.; Shahriari Ahmadi, F.; Ghotbi Ravandi, E.; Reed, D.W.; Covello, P.S.; Bahrami, A.R. An atypical pattern of accumulation of scopolamine and other tropane alkaloids and expression of alkaloid pathway genes in Hyoscyamus senecionis (2013), Plant Physiol. Biochem., 70C, 188-194.
[Cheng 2013] Cheng, X.; Chen, W.; Zhou, Z.; Liu, J.; Wang, H. Functional characterization of a novel tropinone reductase-like gene in Dendrobium nobile Lindl (2013), J. Plant Physiol., 170, 958-964.
[Kuester 2017] Kuester, N.; Rosahl, S.; Draeger, B. Potato plants with genetically engineered tropane alkaloid precursors (2017), Planta, 245, 355-365.
[Wu 2019] Wu, N.; Jian, D.; Xiang, M.; Chen, M.; Lan, X.; Liao, Z.; Liu, X. Biochemical characterization reveals the functional divergence of two tropinone reductases from Przewalskia tangutica (2019), Biotechnol. Appl. Biochem., 66, 597-606 .
[Dehghan 2017] Dehghan, E.; Reed, D.W.; Covello, P.S.; Hasanpour, Z.; Palazon, J.; Oksman-Caldentey, K.M.; Ahmadi, F.S. Genetically engineered hairy root cultures of Hyoscyamus senecionis and H. muticus ploidy as a promising parameter in the metabolic engineering of tropane alkaloids (2017), Plant Cell Rep., 36, 1615-1626 .